BMS1: innate immunity interactions
Curated in InnateDB. Organism: Homo sapiens.

- RNF2 (RING1B) physically associates with BMS1 (physical association). anti bait coimmunoprecipitation, epithelial cell, prostate gland, PMID 24457600